Reaction: H+ + NADPH + (13E)-(15S)-11alpha,15-Dihydroxy-9-oxoprost-13-enoate <-> Unknown + NADP+ (SABIO-RK)

Homo sapiens: carbonyl reductase (NADPH) (EC 1.1.1.184), CBR1 (P16152). Source: Purification and properties of an NADPH-dependent carbonyl reductase from human brain. Relationship to prostaglandin 9-ketoreductase and xenobiotic ketone reductase (PMID 7005231).
  NADPH + H+ + (13E)-(15S)-11alpha,15-Dihydroxy-9-oxoprost-13-enoate => NADP+ + Unknown; tissue brain; rate law Michaelis-Menten; pH 6.5, 25 °C; concentration(NADPH) 8e-05 M, Km((13E)-(15S)-11alpha,15-Dihydroxy-9-oxoprost-13-enoate) 0.00045 M